One subsystem of iACB23LX: Novel high-quality model of A. baumannii ATCC 17978 (BioModels MODEL2309120001), a genome-scale metabolic model of Acinetobacter baumannii ATCC 17978: 30 reactions and 30 genes.

1. Aspartate kinase, EC 2.7.2.4
   L-Aspartate + ATP ⇌ 4-Phospho-L-aspartate + ADP  (cytosol)
   Genes: YP_001084174.1

2. Aspartate-semialdehyde dehydrogenase, EC 1.2.1.11
   L-Aspartate 4-semialdehyde + NADP+ + Phosphate ⇌ 4-Phospho-L-aspartate + H+ + NADPH  (cytosol)
   Genes: YP_001083484.1

3. D-cysteine desulfhydrase, EC 4.4.1.15
   D-Cysteine + H2O → Hydrogen sulfide + Ammonium + Pyruvate + H+  (cytosol)
   Genes: YP_001083815.1

4. Cysteine synthase, EC 2.5.1.47, 2.5.1.65
   O-Acetyl-L-serine + Hydrogen sulfide → Acetate + L-Cysteine  (cytosol)
   Genes: YP_001083260.1 or YP_001083630.1

5. Metb1 (rev), EC 2.5.1.48
   O Acetyl L homoserine + L-Cysteine ⇌ Acetate + L-Cystathionine + H+  (cytosol)

6. Cystathionine b-lyase, EC 4.4.1.8
   L-Cystathionine + H2O → L-Homocysteine + Ammonium + Pyruvate  (cytosol)
   Genes: YP_001086082.1

7. Homocysteine S-methyltransferase, EC 2.1.1.10
   S-Adenosyl-L-methionine + L-Homocysteine → S-Adenosyl-L-homocysteine + H+ + L-Methionine  (cytosol)
   Genes: YP_001083956.1 or YP_001086201.1

8. S-adenosylhomocysteine nucleosidase, EC 3.2.2.9
   S-Adenosyl-L-homocysteine + H2O → Adenine + S-Ribosyl-L-homocysteine  (cytosol)
   Genes: YP_001083121.1 or YP_001083823.1

9. Methionine adenosyltransferase, EC 2.5.1.6
   ATP + H2O + L-Methionine → S-Adenosyl-L-methionine + Phosphate + Diphosphate  (cytosol)
   Genes: YP_001084548.1

10. Adenosylmethionine decarboxylase, EC 4.1.1.50
   S-Adenosyl-L-methionine + H+ → S-Adenosylmethioninamine + CO2  (cytosol)

11. Spermidine synthase, EC 2.5.1.16
   S-Adenosylmethioninamine + Putrescine → 5-Methylthioadenosine + H+ + Spermidine  (cytosol)

12. Methylthioadenosine nucleosidase, EC 3.2.2.16, 3.2.2.9
   5-Methylthioadenosine + H2O → 5-Methylthio-D-ribose + Adenine  (cytosol)
   Genes: YP_001083121.1 or YP_001083823.1

13. 5-methylthioribose kinase, EC 2.7.1.100
   5-Methylthio-D-ribose + ATP → 5-Methylthio-5-deoxy-D-ribose 1-phosphate + ADP + H+  (cytosol)

14. 5-methylthioribose-1-phosphate isomerase, EC 5.3.1.23
   5-Methylthio-5-deoxy-D-ribose 1-phosphate ⇌ 5-Methylthio-5-deoxy-D-ribulose 1-phosphate  (cytosol)

15. 5  methylthioadenosine phosphorylase, EC 2.4.2.28
   5-Methylthioadenosine + Phosphate → 5-Methylthio-5-deoxy-D-ribose 1-phosphate + Adenine  (cytosol)
   Genes: YP_001083878.1

16. Methionine g lyase, EC 4.4.1.11
   L-Methionine + H2O → Methanethiol + Ammonium + 2-Oxobutanoate  (cytosol)

17. Methionine synthase, EC 2.1.1.13
   5-Methyltetrahydrofolate + L-Homocysteine → L-Methionine + 5,6,7,8-Tetrahydrofolate  (cytosol)
   Genes: YP_001084005.1

18. O succinylhomoserine lyase  H2S, EC 2.5.1.-, 2.5.1.48
   Hydrogen sulfide + O-Succinyl-L-homoserine ⇌ L-Homocysteine + Succinate  (cytosol)
   Genes: YP_001084712.1

19. 5 methyltetrahydropteroyltriglutamate homocysteine S methyltransferase, EC 2.1.1.14
   L-Homocysteine + 5 Methyltetrahydropteroyltri L glutamate C25H36N8O12 → Tetrahydropteroyltri L glutamate C24H34N8O12 + L-Methionine  (cytosol)
   Genes: YP_001083779.1

20. Cysteine Desulfhydrase, EC 4.4.1.1, 4.4.1.28, 4.4.1.8
   L-Cysteine + H2O → Hydrogen sulfide + Ammonium + Pyruvate + H+  (cytosol)
   Genes: YP_001086082.1

21. Cysteine transaminase, EC 2.6.1.1, 2.6.1.3
   2-Oxoglutarate + L-Cysteine → L-Glutamate + Mercaptopyruvate  (cytosol)
   Genes: YP_001085528.1

22. Phosphoserine transaminase, EC 2.6.1.52
   3-Phosphohydroxypyruvate + L-Glutamate → 2-Oxoglutarate + O-Phospho-L-serine  (cytosol)
   Genes: YP_001085636.2

23. L-Cysteate:2-oxoglutarate aminotransferase, EC 2.6.1.1
   2-Oxoglutarate + L-Cysteate ⇌ 3-Sulfopyruvate + L-Glutamate  (cytosol)
   Genes: YP_001085527.1

24. L-methionine-S-oxide reductase, EC 1.8.4.13, 1.8.4.14
   L-Methionine Sulfoxide + Reduced thioredoxin → H2O + L-Methionine + Oxidized thioredoxin  (cytosol)
   Genes: YP_001083512.1 or YP_001083657.1 or YP_001085955.1 or YP_001085956.1 or (YP_001083512.1 and YP_001083657.1) or (YP_001083512.1 and YP_001085956.1)

25. Phosphoglycerate dehydrogenase, EC 1.1.1.95
   3-Phospho-D-glycerate + NAD+ → 3-Phosphohydroxypyruvate + H+ + NADH  (cytosol)
   Genes: YP_001086151.1

26. Serine O-acetyltransferase, EC 2.3.1.30
   Acetyl-CoA + L-Serine ⇌ O-Acetyl-L-serine + CoA  (cytosol)
   Genes: YP_001083151.1 or YP_001084437.1 or YP_001084493.1

27. O-acetyl-L-serine sulfhydrylase, EC 2.5.1.47
   O-Acetyl-L-serine + Thiosulfate → Acetate + S-Sulfo-L-cysteine + H+  (cytosol)
   Genes: YP_001083260.1 or YP_001083630.1

28. Homoserine dehydrogenase  NADH   irreversible, EC 1.1.1.3
   L-Aspartate 4-semialdehyde + H+ + NADH → L-Homoserine + NAD+  (cytosol)
   Genes: YP_001083316.2 or YP_001084740.1

29. Homoserine dehydrogenase (NADPH), EC 1.1.1.3
   L-Homoserine + NADP+ ⇌ L-Aspartate 4-semialdehyde + H+ + NADPH  (cytosol)
   Genes: YP_001083316.2 or YP_001084740.1

30. Homoserine O trans acetylase, EC 2.3.1.31
   Acetyl-CoA + L-Homoserine → O Acetyl L homoserine + CoA  (cytosol)
   Genes: YP_001083527.1 or YP_001083528.1

Subsystem: Cysteine and methionine metabolism